A KEGG ortholog group

Functional classification:
KEGG Orthology (KO) > Brite Hierarchies > Viral protein families > Viral proteins
Viral proteins > dsDNA viruses > Human herpes simplex virus 1/2

This ortholog is Alphaherpesvirinae replication origin-binding protein.
KEGG ortholog K21501
Symbol: UL9

References:
Thureen DR and Keeler CL Jr. Psittacid herpesvirus 1 and infectious laryngotracheitis virus: Comparative genome sequence analysis of two avian alphaherpesviruses. J Virol 80:7863-72 (2006) doi:10.1128/JVI.00134-06
Boehmer PE et al. Association of origin binding protein and single strand DNA-binding protein, ICP8, during herpes simplex virus type 1 DNA replication in vivo. J Biol Chem 269:29329-34 (1994) PMID:7961904
